Dual Role of Autophagy in Periodontal Tissue under Periodontal Pathogen Infection and Diabetes Environment
The Role of Autophagy in the Regulation of Bidirectional Relationships in Diabetic Periodontitis. Na Li, et al. J Inflamm Res. 2025;18(NA). PMC12174925, F3

Dual Role of Autophagy in Periodontal Tissue under Periodontal Pathogen Infection and Diabetes Environment. On the one hand, (P) gingivalis is negatively regulated by PI3K/Akt/mTOR, which activates autophagy in HGFs to block pathogen invasion. On the other hand, it can modulate autophagy in HDPFs by regulating Beclin1, ATG12, and autophagy markers to evade immune surveillance, causing excessive inflammation. Additionally, after invading human GECs, (P) gingivalis binds to the DC-SIGN receptor on DCs via its Mfa1 fimbriae, activating the Akt/mTOR signaling pathway to suppress dendritic cell autophagy, promoting survival and spread of the bacteria within the cells. In the diabetic environment, hyperglycemia blocks the ALP through the ATP6VOC gene, facilitating bacterial survival and proliferation and intensifying periodontal inflammation. Red upward arrows denote upregulation, whereas red downward arrows indicate downregulation. Figure 3 was independently designed by the authors using Affinity Designer 2, with all elements created using native software features

Automatic matches of the figure's words to Homo sapiens gene names (unchecked): HGF, ATP6V0C, MTOR, ATG12, IL1B
